Menaquinone6 (cpd15995) in ModelSEED biochemistry

formula C41H56O2, charge 0, mass 580.0; SMILES CC(C)=CCC/C(C)=C/CC/C(C)=C/CC/C(C)=C/CC/C(C)=C/CC/C(C)=C/CC1=C(C)C(=O)c2ccccc2C1=O; InChIKey PFRQBZFETXBLTP-RCIYGOBDSA-N

Synonyms: MK-6; MK6; Menaquinone 6; menaquinone(6); menaquinone-6

MetaCyc CPD-9724; BiGG mqn6

Formed in:
- Fumarate + Menaquinol6 => Succinate + Menaquinone6 (rxn10619)
- S-Adenosyl-L-methionine + 2-Demethylmenaquinone6 <=> S-Adenosyl-homocysteine + H+ + Menaquinone6 (rxn10845)
- 4 H+ [inside] + 2 Cytochrome c3+ [inside] + Menaquinol6 [inside] <=> 4 H+ [outside] + 2 Cytochrome c2+ [inside] + Menaquinone6 [inside] (rxn10990)
- Menaquinol6 + Acceptor <=> Menaquinone6 + Donor-H2 (rxn21441)
Consumed in:
- S-Dihydroorotate + Menaquinone6 <=> Orotate + Menaquinol6 (rxn10793)
- D-Lactate + Menaquinone6 <=> Pyruvate + Menaquinol6 (rxn10900)
- NADPH [inside] + 3 H+ [inside] + Menaquinone6 [inside] <=> NADP [inside] + 2 H+ [outside] + Menaquinol6 [inside] (rxn10910)
- 2 H+ [inside] + H2 [outside] + Menaquinone6 [inside] => 2 H+ [outside] + Menaquinol6 [inside] (rxn10968)
- FADH2 + Menaquinone6 <=> FAD + Menaquinol6 (rxn10981)
- L-Malate + Menaquinone6 <=> Oxaloacetate + Menaquinol6 (rxn10985, EC 1.1.99.16)
- NADPH + H+ + Menaquinone6 <=> NADP + Menaquinol6 (rxn10995, EC 1.6.5.2)
- NADH + H+ + Menaquinone6 <=> NAD + Menaquinol6 (rxn36810, EC 1.6.5.2)
- 2 S-Adenosyl-L-methionine + Menaquinone6 + Reduced-flavodoxins <=> S-Adenosyl-homocysteine + L-Methionine + 5'-Deoxyadenosine + Oxidized-flavodoxins + 8-methylmenaquinone-6 (rxn47748)